3-keto-C24-CoA (cpd16786) in ModelSEED biochemistry

Formed in:
- H+ + Malonyl-CoA + C22-CoA <=> CoA + CO2 + 3-keto-C24-CoA (rxn12905)
Consumed in:
- NADPH + H+ + 3-keto-C24-CoA <=> NADP + 3-hydroxy-C24-CoA (rxn13004)